MNXR202348: reaction in the MetaNetX namespace

Reaction: ergothioneine (thione form) (MNXM1092957) [side 1] + Na(+) (MNXM27) [side 1] = ergothioneine (thione form) (MNXM1092957) [side 2] + Na(+) (MNXM27) [side 2]
Mass and charge balanced. Transport between compartments.
Compounds:
- ergothioneine (thione form) (MNXM1092957; chebi:82707), C9H15N3O2S, charge 0, SMILES C[N+](C)(C)[C@@H](CC1=CNC(=S)N1)C(=O)[O-]
- Na(+) (MNXM27; chebi:29101), Na, charge 1, SMILES [Na+]

The same reaction in each source database:
- Rhea 75843: ergothioneine(out) + Na(+)(out) = ergothioneine(in) + Na(+)(in)
